mevalonate-3-phosphate 5-kinase
Rhea reaction RHEA:42888

Enzyme classification: EC 2.7.1.186, mevalonate-3-phosphate 5-kinase
Equation: (R)-3-phosphomevalonate + ATP = (R)-3,5-bisphosphomevalonate + ADP + H(+)
Left side:
- (R)-3-phosphomevalonate [(R)-3-phosphonatomevalonate(3−)]: CHEBI:82773; formula C6H10O7P, charge -3; SMILES C[C@@](CCO)(CC(=O)[O-])OP(=O)([O-])[O-]
- ATP [ATP(4−)]: CHEBI:30616; formula C10H12N5O13P3, charge -4; SMILES Nc1ncnc2c1ncn2[C@@H]1O[C@H](COP(=O)([O-])OP(=O)([O-])OP(=O)([O-])[O-])[C@@H](O)[C@H]1O
Right side:
- (R)-3,5-bisphosphomevalonate [(R)-3,5-bisphosphonatomevalonate(5−)]: CHEBI:82774; formula C6H9O10P2, charge -5; SMILES C[C@@](CCOP(=O)([O-])[O-])(CC(=O)[O-])OP(=O)([O-])[O-]
- ADP [ADP(3−)]: CHEBI:456216; formula C10H12N5O10P2, charge -3; SMILES Nc1ncnc2c1ncn2[C@@H]1O[C@H](COP(=O)([O-])OP(=O)([O-])[O-])[C@@H](O)[C@H]1O
- H(+) [hydron]: CHEBI:15378; formula H, charge 1; SMILES [H+]
Reaction SMILES (left to right): C[C@@](CCO)(CC(=O)[O-])OP(=O)([O-])[O-].NC1=NC=NC2=C1N=CN2[C@@H]1O[C@H](COP(=O)([O-])OP(=O)([O-])OP(=O)([O-])[O-])[C@@H](O)[C@H]1O>>C[C@@](CCOP(=O)([O-])[O-])(CC(=O)[O-])OP(=O)([O-])[O-].NC1=NC=NC2=C1N=CN2[C@@H]1O[C@H](COP(=O)([O-])OP(=O)([O-])[O-])[C@@H](O)[C@H]1O.[H+]
Status: approved, chemically balanced.
Cross-references: MetaCyc RXN-15648; KEGG R10780

Enzymes curated in Swiss-Prot (1 proteins, 1 organisms):
- Thermoplasma acidophilum (strain ATCC 25905 / DSM 1728 / JCM 9062 / NBRC 15155 / AMRC-C165): Ta0762, Mevalonate-3-phosphate 5-kinase (Q9HK44; experimental; PMID:24914732)

Literature: PMID:24914732
